Relations of Homo sapiens UBE2D2 in Comparative Toxicogenomics Database, through Pathway Commons
This database curates links between chemicals and genes. Its gene-to-gene pairs are inferred by rule, often only because both genes are linked to the same chemical, so the cited papers may not show a direct effect.

UBE2D2 has its state changed by ABCC1 [PMID 12018890, 23052202, 26598702]; AQP7 [PMID 11972053, 32406909]; AQP9 [PMID 11972053, 15336539, 16968895, 19100828, 19341753, 23563754 and 3 more]; AS3MT [PMID 28537708, 32406909]; CSF3 [PMID 22940758, 26598702]; CTSL [PMID 23968587, 32406909]; GSTO1 [PMID 16930657, 32406909]; PNP [PMID 12928150, 19248796, 32406909]; SLC2A1 [PMID 17064664, 26598702]; SLCO1B1 [PMID 16479312, 32406909].
UBE2D2 is affected by 17beta-estradiol [PMID 19167446]; Arsenic Trioxide [PMID 26598702]; aflatoxin B1 [PMID 30157460]; amiodarone [PMID 19774075]; arsenite(3-) [PMID 32406909]; benzo[a]pyrene diol epoxide I [PMID 19150397]; benzo[e]pyrene [PMID 30157460]; biochanin A [PMID 12111696]; cannabidiol [PMID 28025562]; cobalt dichloride [PMID 19376846]; coumestrol [PMID 19167446]; cyclosporin A [PMID 20106945]; diazinon [PMID 22964155]; dinophysistoxin 1 [PMID 28939011]; disodium selenite [PMID 18175754]; doxorubicin [PMID 29803840]; methapyrilene [PMID 30157460]; sunitinib [PMID 31533062]; uranium atom [PMID 15672453]; valproic acid [PMID 21318169, 23179753, 25979313].
UBE2D2 is in a complex with G3BP1.